Mechanism by which NBP inhibits osteoclastogenesis is demonstrated
Unveiling the potential of Butylphthalide: inhibiting osteoclastogenesis and preventing bone loss. Feng Yanbin, et al. Front Pharmacol. 2024;15(NA). PMC10922197, F9

The mechanism by which NBP inhibits osteoclastogenesis is demonstrated. This study demonstrates that NBP inhibits MAPK pathway phosphorylation, reduces ROS, increases antioxidant enzyme levels, and ultimately decreases osteoclast formation and bone resorption by down-regulating the NFATc1 signaling pathway

Candidate Homo sapiens genes, from OCR of the figure and alias matching: TRAF6, KEAP1, CAT, GSR, NFATC1, CTSK, FOS, ACP5
